Targeted transcriptomic study of the implication of central metabolic pathways in mannosylerythritol lipids biosynthesis in Pseudozyma antarctica T-34
Targeted transcriptomic study of the implication of central metabolic pathways in mannosylerythritol lipids biosynthesis in Pseudozyma antarctica T-34. Keisuke Wada, et al. PLoS One. 2020;15(1):e0227295. PMC6953796, F4

Comparison of the expression profiles of genes encoding enzymes that participate in glycolysis and the tricarboxylic acid cycle under oily conditions in P. antarctica T-34 (A) and U. maydis UM521 (B). To facilitate the comparison of the two microorganisms, portions of the metabolic pathways of Saccharomyces cerevisiae are presented, and the behaviors of genes encoding the enzymes that catalyze each step were estimated. GUT: glycerol-3-phosphate dehydrogenase; TPI: triose phosphate isomerase; FBA: fructose 1,6-bisphosphate aldolase; TDH: glyceraldehyde-3-phosphate dehydrogenase; PGK: 3-phosphoglycerate kinase; GPM: phosphoglycerate mutase; ENO: enolase; PYK: pyruvate kinase; PDA: pyruvate dehydrogenase; PDC: pyruvate decarboxylase; ACS: acetyl-coA synthetase; ADH: alcohol dehydrogenase; ALD: aldehyde dehydrogenase; PCK: phosphoenolpyruvate carboxykinase; MAE: malic enzyme; CIT: citrate synthase; ACO: aconitase; IDH: isocitrate dehydrogenase; KGD: α-ketoglutarate dehydrogenase; LSC: succinyl-CoA ligase; SDH: succinate dehydrogenase; FUM: fumarate hydratase; MDH: malate dehydrogenase; ICL: isocitrate lyase; MAS: malate synthase. Red and green boxes represent those genes whose expression levels were increased and decreased, respectively, under oily conditions.

Text mining of the figure suggests these Homo sapiens genes: TDH, PC, PDC, CIT
